Text mining of the figure suggests these Homo sapiens genes: EGFR, ERBB3, ROR1, GRB2, CRK, ROR2, PTEN, JAK1, JAK2, STAT3

Caption: A pathway showing role of Ror1in promoting tumor-cell growth, . During tumorous growth interleukin 6 (IL-6) binds with ILL6R1and GP130 and induces signal transducer activator of transcription 3 (STAT3) phosphorylation through the involvement of JAK proteins and upregulates Ror1 protein levels in a time- and dose-dependent manner by activating Ror1promoter activity. STAT3 also induces expression of Wnt5a that interacts with Ror1 to trigger PI3K/AKT through C-Src leading to activation of CREB that promotes tumor cell growth. Ror1 is synthesized in the nucleus and then it is transported to the cytoplasm where it inhibits the activity of ASK1, which follows a cascade that leads to apoptosis. At the same time, Ror1 activates S-src and PI3K, which in turn influences the CREB cycle to enhance expression of genes that enhance resistance to tumor cell apoptosis and/or promote tumor cell growth. Therefore, Ror1 functions to keep a balance between pro-survival PI3K-AKT and pro-apoptotic p38 signaling. [DNA Helix used in Fig. 9 is downloaded from https://pixabay.com/en/photos/?q=dna%20helix: All images on Pixabay website are released free of copyrights under Creative Commons CC0.]
Paper: In-Silico Drug discovery approach targeting receptor tyrosine kinase-like orphan receptor 1 for cancer treatment. Onkar Nath, et al. Sci Rep. 2017;7:1029. PMC5430761, Figure 9
Pathway figure: Pathway showing role of Ror1in promoting tumor-cell growth,
